MNXR152624: (3R)-3-hydroxytetradecanoyl-[acyl-carrier-protein] hydro-lyase

Reaction: (3R)-3-Hydroxytetradecanoyl-[acyl-carrier protein] (MNXM728567) = trans-Tetradec-2-enoyl-[acp] (MNXM728722) + H2O (WATER)
Not balanced or not checked.
EC numbers: 2.3.1.-; 2.3.1.85 (fatty-acid synthase system); 2.3.1.86 (fatty-acyl-CoA synthase system); 4.2.1.59 (3-hydroxyacyl-[acyl-carrier-protein] dehydratase)

The same reaction in each source database:
- KEGG R04568 ((3R)-3-hydroxytetradecanoyl-[acyl-carrier-protein] hydro-lyase): (3R)-3-Hydroxytetradecanoyl-[acyl-carrier protein] <=> trans-Tetradec-2-enoyl-[acp] + H2O
